A drug

[Properties]
* Formula: C26H26ClN3. C4H4O4
* Exact mass: 531.1925
* Mol weight: 532.03

[Efficacy]
* Antiallergic, H1 receptor antagonist, Platelet activating factor (PAF) antagonist

[Targets]
* HRH1
* PTAFR

[Pathways of the targets]
* Neuroactive ligand-receptor interaction (hsa04080)
* Inflammatory mediator regulation of TRP channels (hsa04750)

[Metabolism]
* Enzyme: CYP3A4

[Class]
* Anti-allergic agent
* DG01557  Histamine receptor antagonist
* DG01482  Histamine receptor H1 antagonist
* Dermatological agent
* DG03243  Atopic dermatitis agent
* Metabolizing enzyme substrate
* DG01633  CYP3A/CYP3A4 substrate
* DG02913  CYP3A4 substrate

This drug is Rupatadine fumarate (JAN/USAN).
KEGG drug D08497
Also called: Rinialer (TN); Rupafin (TN)

[Classification]
* Anatomical Therapeutic Chemical (ATC) classification > R RESPIRATORY SYSTEM > R06 ANTIHISTAMINES FOR SYSTEMIC USE > R06A ANTIHISTAMINES FOR SYSTEMIC USE > R06AX Other antihistamines for systemic use > R06AX28 Rupatadine
* Therapeutic category of drugs in Japan > 4  Agents affecting cellular function > 44  Allergic agents > 449  Miscellaneous > 4490  Miscellaneous
* Drug groups > Anti-allergic agent > DG01557  Histamine receptor antagonist > DG01482  Histamine receptor H1 antagonist > DG01118  Rupatadine
* Drug groups > Dermatological agent > DG03243  Atopic dermatitis agent
* Drug groups > Metabolizing enzyme substrate > DG01633  CYP3A/CYP3A4 substrate > DG02913  CYP3A4 substrate > DG01118  Rupatadine
* Target-based classification of drugs > G Protein-coupled receptors > Rhodopsin family > Histamine > HRH1
* Target-based classification of drugs > G Protein-coupled receptors > Rhodopsin family > Platelet activating factor > PTAFR
* New drug approvals in Japan [br08318.html] > Drugs with new active ingredients
* New drug approvals in the USA, Europe and Japan [br08328.html] > Approval dates by FDA, EMA and PMDA
* Drug metabolizing enzymes and transporters [br08309.html] > Drug metabolizing enzymes

[Comment]
* Treatment of allergic rhinitis and chronic idiopathic urticaria
* Therapeutic category: 4490
* ATC code: R06AX28
* Chemical structure group: DG01118
* Product (DG01118): D08497<JP>

[Cross-references]
* CAS: 182349-12-8
* PubChem: 96025182
* LigandBox: D08497
